Regulated entity: ubiquinol
Type: small molecule
Organism: Homo sapiens
Identifier: CHEBI:17976

Curated causal relations that act on it:
DHODH (Dihydroorotate dehydrogenase (quinone), mitochondrial) up-regulates the quantity of ubiquinol (small molecule) by chemical modification.
  Evidence (PMID 30449682; Homo sapiens): OXPHOS directly drives the respiration-coupled mitochondrial enzyme dihydroorotate dehydrogenase (DHODH) that converts dihydroorotate (DHO) to orotate in the de novo pyrimidine synthesis pathway

coenzyme Q10 (small molecule) up-regulates the quantity of ubiquinol (small molecule) as its precursor.
  Evidence (PMID 30449682; Homo sapiens): OXPHOS directly drives the respiration-coupled mitochondrial enzyme dihydroorotate dehydrogenase (DHODH) that converts dihydroorotate (DHO) to orotate in the de novo pyrimidine synthesis pathway